Cadmium Chloride
Selachii, Comparative Toxicogenomics Database, MeSH D019256

Effects on cell and tissue processes:
- Cadmium Chloride results in increased apoptotic process, in Testis, Spermatocytes (PMID 17557368)
